gpt
Escherichia coli K-12 MG1655, RegulonDB 14.5

Location: 255977-256435, forward strand
Promoter sequences: the transcription start is the capital letter

Genes in order:
1. gpt (b0238): xanthine-guanine phsophoribosyltransferase

Transcription units:
- gpt, from promoter gptp (sigma70), start -63 from gpt, sequence taaaaagacgcggactcatgtgaaatactggtttttagtgcgccagatctctataatctcGcgcaacctattttcccctcg; ends at a mapped terminator. Strong evidence, PMID 6397401.
